Reaction catalysed:
- (2E,6E)-farnesyl diphosphate + H2O = (+)-epi-alpha-bisabolol + diphosphate
Rhea reactions: (2E,6E)-farnesyl diphosphate + H2O = (+)-epi-alpha-bisabolol + diphosphate (RHEA:34503)
Cofactors recorded on its proteins: Mg(2+) (1)
Pathways recorded on its proteins:
- Secondary metabolite biosynthesis; terpenoid biosynthesis (1)

Swiss-Prot proteins (1 in 1 organisms):
- Phyla dulcis (Aztec sweet herb) (Lippia dulcis): J7LH11

This is EC 4.2.3.138, (+)-epi-alpha-bisabolol synthase.
Class: Lyases (EC 4.-.-.-) > Carbon-oxygen lyases (EC 4.2.-.-) > Acting on phosphates (EC 4.2.3.-)
Comments:
- Isolated from the plant Phyla dulcis (Aztec sweet herb).
- (+)-epi-alpha-bisabolol is the precursor of the sweetener hernandulcin.
